A biochemical reaction

Equation:
1-Butanol + Quinone <=> Butanal + Hydroquinone

Compounds:
* Butanal (C01412, C4H8O)
* 1-Butanol (C06142, C4H10O)
* Quinone (C15602)
* Hydroquinone (C15603)

Substrate-product pairs:
* Butanal / 1-Butanol (RC00087)

The reaction described above: butan-1-ol:quinone oxidoreductase
KEGG reaction R11344

Enzymes:
* 1-butanol dehydrogenase (quinone) (EC 1.1.5.11)
